MNXR94923: 3-methyl-2-oxobutanoate mitochondrial transport via proton symport

Reaction: PMF (MNXM01) [side 1] + 3-methyl-2-oxobutanoate (MNXM732866) [side 1] = PMF (MNXM01) [side 2] + 3-methyl-2-oxobutanoate (MNXM732866) [side 2]
Mass and charge balanced. Transport between compartments.
Compounds:
- PMF (MNXM01; mnx:PMF), H, charge 1, SMILES [H+]
- 3-methyl-2-oxobutanoate (MNXM732866; chebi:11851), C5H7O3, charge -1, SMILES CC(C)C(=O)C(=O)[O-]

The same reaction in each source database:
- BiGG 3MOBt2im (3-methyl-2-oxobutanoate mitochondrial transport via proton symport): 3-Methyl-2-oxobutanoate [mitochondrion] + H+ [mitochondrion] = 3-Methyl-2-oxobutanoate [cytosol] + H+ [cytosol]
- Rhea 71783: 3-methyl-2-oxobutanoate(out) + H(+)(out) = 3-methyl-2-oxobutanoate(in) + H(+)(in)
- VMH 3MOBt2im: h [cytosol] + 3-methyl-2-oxobutanoate [cytosol] => h [mitochondrion] + 3-methyl-2-oxobutanoate [mitochondrion]
